Ross River fever
KEGG disease H00397
Category: Viral infectious disease

Ross River fever is an infectious disease caused by Ross River virus (RRV), an alphavirus in the Togaviridae family of +ssRNA viruses, and transmitted by Aedes and Culex mosquitoes. RRV was first isolated in 1972 near Ross River in North Queensland, Australia.

Pathogens:
Ross River virus

Parent group:
Mosquito-borne viral fever
Arthropod-borne viral fever

Classification:
Human diseases in ICD-11 classification > 01 Certain infectious or parasitic diseases > Certain arthropod-borne viral fevers > 1D4D  Ross River disease
Genome-based classification of infectious diseases > Viral infections > Infections caused by +ssRNA viruses

Cross-references:
ICD-11: 1D4D

References:
Rulli NE et al. Ross River virus: molecular and cellular aspects of disease pathogenesis. Pharmacol Ther 107:329-42 (2005) doi:10.1016/j.pharmthera.2005.03.006
Harley D et al. Ross River virus transmission, infection, and disease: a cross-disciplinary review. Clin Microbiol Rev 14:909-32, table of contents (2001) doi:10.1128/CMR.14.4.909-932.2001
Russell RC. Ross River virus: ecology and distribution. Annu Rev Entomol 47:1-31 (2002) doi:10.1146/annurev.ento.47.091201.145100
